MNXR145923: pyruvate:flavodoxin 2-oxidoreductase (CoA-acetylating)

Reaction: acetyl-CoA + CO2 + Reduced flavodoxin = pyruvate + Oxidized flavodoxin + CoA
Not balanced or not checked.
Compounds:
- acetyl-CoA (MNXM1104266; chebi:57288), C23H34N7O17P3S, charge -4, SMILES CC(=O)SCCNC(=O)CCNC(=O)[C@H](O)C(C)(C)COP(=O)([O-])OP(=O)([O-])OC[C@H]1O[C@@H](N2C=NC3=C2N=CN=C3N)[C@H](O)[C@@H]1OP(=O)([O-])[O-]
- CO2 (MNXM13; chebi:16526), CO2, charge 0, SMILES O=C=O
- Reduced flavodoxin (MNXM727503; keggC:C02745)
- pyruvate (MNXM23; chebi:15361), C3H3O3, charge -1, SMILES CC(=O)C(=O)[O-]
- Oxidized flavodoxin (MNXM727219; keggC:C02869)
- CoA (MNXM727276; chebi:57287), C21H32N7O16P3S, charge -4, SMILES CC(C)(COP(=O)([O-])OP(=O)([O-])OC[C@H]1O[C@@H](N2C=NC3=C2N=CN=C3N)[C@H](O)[C@@H]1OP(=O)([O-])[O-])[C@@H](O)C(=O)NCCC(=O)NCCS
EC numbers: 1.2.7.-

The same reaction in each source database:
- KEGG R10866 (pyruvate:flavodoxin 2-oxidoreductase (CoA-acetylating)): Pyruvate + CoA + Oxidized flavodoxin <=> Acetyl-CoA + CO2 + Reduced flavodoxin
